MIR222 (Homo sapiens): relations recorded in Comparative Toxicogenomics Database
Pathway Commons computed the links between genes from records about chemicals. Many just mean that two genes share a chemical or a treatment in the cited papers.

MIR222 controls expression of MMP2 [PMID 34862716]; MMP9 [PMID 34862716]; PCNA [PMID 34862716].
MIR222 has its expression controlled by PARP1 [PMID 32006662].
MIR222 is affected by 17beta-estradiol [PMID 22403704]; 2,3,7,8-tetrachlorodibenzodioxine [PMID 30096437]; 5-aza-2'-deoxycytidine [PMID 32006662]; Arsenic [PMID 32006662]; Arsenic Trioxide [PMID 20857258]; Licochalcone B [PMID 33647349]; atorvastatin [PMID 25517390]; benzo[a]pyrene [PMID 27901495]; bisphenol A [PMID 22403704]; butanal [PMID 26079696]; cadmium atom [PMID 24376830, 36094808]; cadmium dichloride [PMID 27510461]; crocidolite asbestos [PMID 32006662]; curcumin [PMID 29723631]; cyclosporin A [PMID 27989131]; doxorubicin [PMID 26842497]; hydrogen peroxide [PMID 26339600]; lead(0) [PMID 20061215]; methylisothiazolinone [PMID 31629900]; ozone [PMID 24771714, 29739446]; paracetamol [PMID 28545106]; sodium arsenite [PMID 24431212, 34032870]; tyrphostin AG 1478 [PMID 32006662].